Microglia pathogen phagocytosis pathway
Homo sapiens pathway, WikiPathways WP3937
This pathway was inferred from Mus musculus pathway "Microglia Pathogen Phagocytosis Pathway", WP3626 revision 87399, with a 94.0% conversion rate.
Classified as: innate immune response pathway; microglial cell; Alzheimer's disease pathway

Pathogens are recognized by complement C1q or immunoglobulin (IgG) that bind to microglia complement receptors (e.g., ITGAM/ITGB2) or Fc-receptors (e.g., FCGR1) that signal via the immunoreceptor tyrosine-based activation motif (ITAM)-containing adaptor molecules TYROBP or FCER1G, respectively. Alternatively, pathogens are directly recognized by classical innate immune receptors (e.g., TREM2) that require the interaction with TYROBP for further signaling.

Proteins on this pathway have targeted assays available via the CPTAC Assay Portal.

Steps of the pathway:
- (C1QA, C1QB, C1QC) -> Pathogen (dashed line)
- Pathogen -> (TREM1, TREM2, TREM3) (dashed line)
- Pathogen -> (ITGAM, ITGB2) (dashed line)
- Pathogen -> FCGR1A (dashed line)
- IgG -> Pathogen (dashed line)
- (PLCG2 (LOC105369213) {P}, LAT, VAV1, VAV2, VAV3) -> (RAC1, RAC2, RAC3) (inhibited by PTPN6)
- (RAC1, RAC2, RAC3) -> (NCF1 {P}, NCF4, NCF2, RAC1, RAC2, RAC3, CYBB, CYBA)
- (RAC1, RAC2, RAC3) -> NCKAP1L
- (NCF1 {P}, NCF4, NCF2, RAC1, RAC2, RAC3, CYBB, CYBA) => Oxygen
- Oxygen -| Pathogen (dashed line)
- NCKAP1L -> ARPC1B
- ARPC1B -> Actin reorganization
- Actin reorganization -> Phagocytosis migration
- LYN -> (TYROBP {P}, FCER1G {P})
- LYN -> SIGLEC7 {P}
- HCK -> (TYROBP {P}, FCER1G {P})
- HCK -> SIGLEC7 {P}
- PTPN6 -| SYK (dashed line)
- SYK -> PLCG2 (LOC105369213) {P}
- SYK -> Pik3 {P}
- PLCG2 (LOC105369213) {P} -> PIP2
- PIP2 => PIP3 (stimulated by Pik3 {P} (itself inhibited by PTPN6))
- Pik3 {P} -> NCF1
- CYBB => (NCF1 {P}, NCF4, NCF2, RAC1, RAC2, RAC3, CYBB, CYBA)
- (NCF4, NCF2, NCF1) => (NCF1 {P}, NCF4, NCF2, RAC1, RAC2, RAC3, CYBB, CYBA)

Also drawn, without a connecting line: Pik3 (PIK3R1, PIK3CG, PIK3CA, PIK3CD, PIK3CB, PIK3R2, PIK3C3, PIK3C2A, PIK3R6, PIK3R3)

Gene products (40): HCK, C1QA, TYROBP, SYK, PIK3R1, SIGLEC7, TREM1, FCER1G, FCGR1A, ITGAM, TREM2, ITGB2, LYN, PTPN6, LOC105369213, LAT, RAC1, RAC2, RAC3, VAV1, VAV2, VAV3, NCKAP1L, ARPC1B, NCF4, NCF2, NCF1, CYBB, CYBA, C1QB, C1QC, PIK3CG, PIK3CA, PIK3CD, PIK3CB, PIK3R2, PIK3C3, PIK3C2A, PIK3R6, PIK3R3

Small molecules: Oxygen, PIP2, PIP3

Diagram labels: Oxidative burst; Vesicle; Microglia
Notes on components:
- SIGLEC7 {P}: Siglece interacts with Ptpn6 according to BioGRID
References:
- Zhang B et al. (2013) Integrated systems approach identifies genetic nodes and networks in late-onset Alzheimer's disease. Cell. PMID 23622250